AIM18 (SGD:S000001241)
Organism: Saccharomyces cerevisiae S288C
Type: Gene Ontology causal activity model

Other statements:
- AIM18 (located in mitochondrion) [high throughput direct assay: PMID 14576278]